A mathematical model (Mus)

Compartments: Mouse (size 1)

Rules and equations
- R0 = lambda * eta / (d * a1 * (a0 + eta)) * (beta + gamma * phi / (phi + d))
- d(x)/dt = lambda - (d * x + beta * x * v + gamma * x * v)
- d(y0)/dt = beta * x * v - (a0 * y0 + eta * y0) + phi * L
- d(y1)/dt = eta * y0 - a1 * y1
- d(L)/dt = gamma * x * v - (phi * L + d * L)
- d(v)/dt = k * y1 - u * v

Parameters
x = 1 1; y0 = 0 1; y1 = 0 1; L = 0 1; v = 1 1; a0 = 0.1 1/(0.277778*ms); a1 = 0.2 1/(0.277778*ms); k = 1 1/(0.277778*ms); u = 1 1/(0.277778*ms); lambda = 10 1/(0.277778*ms); d = 0.1 1/(0.277778*ms); beta = 0.1 1/(0.277778*ms)
gamma = 0.5 1/(0.277778*ms); phi = 0.1 1/(0.277778*ms); eta = 0.01 1/(0.277778*ms)

This is Wodarz2007 - Basic Model of Cytomegalovirus Infection (BioModels BIOMD0000000686).

Organism: Mus
Publication: PMID 17251133
Annotated as: GO:0009615

This a model from the article:
Dynamics of killer T cell inflation in viral infections.
Wodarz D, Sierro S, Klenerman P. J R Soc Interface 2007 Jun 22;4(14):533-43 17251133 ,
Abstract:
Upon acute viral infection, a typical cytotoxic T lymphocyte (CTL) response is characterized by a phase of expansion and contraction after which it settles at a relatively stable memory level. Recently, experimental data from mice infected with murine cytomegalovirus (MCMV) showed different and unusual dynamics. After acute infection had resolved, some antigen specific CTL started to expand over time despite the fact that no replicative virus was detectable. This phenomenon has been termed as "CTL memory inflation". In order to examine the dynamics of this system further, we developed a mathematical model analysing the impact of innate and adaptive immune responses. According to this model, a potentially important contributor to CTL inflation is competition between the specific CTL response and an innate natural killer (NK) cell response. Inflation occurs most readily if the NK cell response is more efficient than the CTL at reducing virus load during acute infection, but thereafter maintains a chronic virus load which is sufficient to induce CTL proliferation. The model further suggests that weaker NK cell mediated protection can correlate with more pronounced CTL inflation dynamics over time. We present experimental data from mice infected with MCMV which are consistent with the theoretical predictions. This model provides valuable information and may help to explain the inflation of CMV specific CD8+T cells seen in humans as they age.
This model was taken from the CellML repository and automatically converted to SBML.
The original model was: Wodarz D, Sierro S, Klenerman P. (2007) - version=1.0
The original CellML model was created by:
Catherine Lloyd
The University of Auckland